Regulated entity: TRAF3
Type: protein
Organism: Homo sapiens
Identifier: Q13114
Protein name: TNF receptor-associated factor 3

Curated causal relations that act on it:
- CD40 (Tumor necrosis factor receptor superfamily member 5) up-regulates the activity of TRAF3 by binding.
  Evidence (PMID 18635759; Homo sapiens): Cd40, a tumor necrosis factor receptor (tnfr) family member, forms a complex containing adaptor molecules traf2 and traf3.
- MYD88 (Myeloid differentiation primary response protein MyD88) up-regulates the activity of TRAF3 by binding.
  Evidence (PMID 16306937; Mus musculus, myeloid cell line): Using MyD88 as a prototypical adaptor, we identified TNF receptor-associated factor 3 (TRAF3) as a new component of TIR signalling complexes that is recruited along with TRAF6.
- CSNK1E (Casein kinase I isoform epsilon) up-regulates the activity of TRAF3 by phosphorylation at Ser349 (QNWEEADsMKSSVES), Tyr116 (EILALQIyCRNESRG), Tyr446 (SLYSQPFyTGYFGYK).
  Evidence (PMID 26928339; Homo sapiens): CK1ɛ interacted with and phosphorylated TRAF3 at Ser349, which thereby promoted the Lys63 (K63)-linked ubiquitination of TRAF3 and subsequent recruitment of the kinase TBK1 to TRAF3.
  Evidence (PMID 32779804; Homo sapiens, HEK-293T cell): We found that the interaction of CK1ε with TRAF3Y116F, TRAF3Y446F were markedly decreased compared with interactions with WT TRAF3 by Co‐IP (Figure 6C); as expected, TRAF3Y116F and TRAF3Y446F mutants exhibited reduced K63‐linked ubiquitination (Figure 6D). These data suggest that the phosphorylation of TRAF3 at Tyr 116 and Tyr 446 regulate CK1ε‐induced K63‐linked ubiquitination.
- NEDD4L (E3 ubiquitin-protein ligase NEDD4-like) up-regulates the activity of TRAF3 by ubiquitination.
  Evidence (PMID 33608556; Homo sapiens): Nedd4l promotes TRAF3 to interact with cIAP1/2 and HECTD3. Ubiquitination of TRAF3 by Nedd4l promotes interaction of TRAF3 with proteins such as cIAP1/2, HECTD3, and TBK1.
- Ub:E2 (complex: E2 conjugating enzyme, Ubiquitin) up-regulates the activity of TRAF3 by ubiquitination.
  Evidence (PMID 34199813; Homo sapiens): The ubiquitination process is mediated sequentially by three classes of enzymes consisting of a Ub-activating enzyme E1, a Ub-conjugating enzyme E2, and a Ub ligase E3. Ub is first activated by E1 in an adenosine 5′-triphosphate (ATP)-dependent manner t
- 9b (ORF9b protein, Severe acute respiratory syndrome-related coronavirus) destabilizes TRAF3 (indirect).
  Evidence (PMID 25135833; Homo sapiens): SARS-coronavirus Open Reading frame-9b Suppresses Innate Immunity by Targeting Mitochondria and the MAVS/TRAF3/TRAF6 Signalosome. Acting on mitochondria, ORF-9b targets the mitochondrial-associated adaptor molecule MAVS signalosome by usurping PCBP2 and the HECT domain E3 ligase AIP4 to trigger the degradation of MAVS, TRAF3, and TRAF 6.
- TAX1BP1 (Tax1-binding protein 1) down-regulates the activity of TRAF3 by binding.
  Evidence (PMID 21885437): ABIN1 interacted with the A20 regulatory molecule TAX1BP1 and was essential for the recruitment of TAX1BP1 and A20 to the noncanonical IkappaB kinases TBK1 and IKKi in response to poly(I:C) transfection. ABIN1 and TAX1BP1 together disrupted the interactions between the E3 ubiquitin ligase TRAF3 and TBK1/IKKi to attenuate lysine 63-linked polyubiquitination of TBK1/IKKi.
- TNFRSF13C (Tumor necrosis factor receptor superfamily member 13C) destabilizes TRAF3 by binding.
  Evidence (PMID 20889926; Homo sapiens, B-lymphocyte, lymphoma cell): Activation of br3 induces recruitment and degradation of traf3.
- TNIP1 (TNFAIP3-interacting protein 1) down-regulates the activity of TRAF3 by binding.
  Evidence (PMID 21885437): ABIN1 interacted with the A20 regulatory molecule TAX1BP1 and was essential for the recruitment of TAX1BP1 and A20 to the noncanonical IkappaB kinases TBK1 and IKKi in response to poly(I:C) transfection. ABIN1 and TAX1BP1 together disrupted the interactions between the E3 ubiquitin ligase TRAF3 and TBK1/IKKi to attenuate lysine 63-linked polyubiquitination of TBK1/IKKi.
- PTPN6 (Tyrosine-protein phosphatase non-receptor type 6) down-regulates the activity of TRAF3 by dephosphorylation at Tyr446 (SLYSQPFyTGYFGYK), Tyr116 (EILALQIyCRNESRG).
  Evidence (PMID 32779804; Homo sapiens, HEK-293T cell): We identified a direct interaction between SHP‐1 and TRAF3; the association between these two proteins resulted in diminished recruitment of CK1ε to TRAF3 and inhibited its K63‐linked ubiquitination; SHP‐1 inhibited K63‐linked ubiquitination of TRAF3 by promoting dephosphorylation at Tyr116 and Tyr446.
- OTUD5 (OTU domain-containing protein 5) down-regulates the activity of TRAF3 by deubiquitination.
  Evidence (PMID 17991829; Homo sapiens, HEK-293 cell): TRAF3 is an E3 ubiquitin ligase that preferentially assembled lysine-63-linked polyubiquitin chains. DUBA selectively cleaved the lysine-63-linked polyubiquitin chains on TRAF3, resulting in its dissociation from the downstream signaling complex containing TANK-binding kinase 1.
- Papain-like proteinase (Replicase polyprotein 1ab, Severe acute respiratory syndrome-related coronavirus) down-regulates the activity of TRAF3 by deubiquitination.
  Evidence (PMID 31226023; Homo sapiens): Overexpressing PLPro of SARS-CoV or MERS-CoV significantly reduced the expression of IFN-β and proinflammatory cytokines in MDA5-stimulated 293T cells (83).Also, SARS-CoVPLPro catalyzed deubiquitination of TNF-receptor-associated factor3 (TRAF3) and TRAF6, thereby suppressing IFN-I and proinflammatory cytokines induced by TLR7 agonist (63). The deubiquitinating activity of SARS-CoV PLPro also suppressed a constitutively active phosphomimetic IRF3, suggesting its involvement in the postactivation signaling of IRF3